Ortholog: UDP-N-acetylglucosamine 4,6-dehydratase
KEGG ortholog K15912
Symbol: pglF
EC: 4.2.1.135

## Reactions catalysed
  UDP-N-acetyl-alpha-D-glucosamine <=> UDP-2-acetamido-4-dehydro-2,6-dideoxyglucose + H2O (R10266)

## Pathways
  O-Antigen nucleotide sugar biosynthesis (map00541)
  Metabolic pathways (map01100)
  Biosynthesis of nucleotide sugars (map01250)

## Modules
  UDP-BacNAc4NAc biosynthesis, UDP-GlcNAc => UDP-BacNAc4NAc (M01010)

## Functional classification
  Enzymes > 4. Lyases > 4.2  Carbon-oxygen lyases > 4.2.1  Hydro-lyases > 4.2.1.135  UDP-N-acetylglucosamine 4,6-dehydratase (configuration-retaining)

## Cross-references
  COG: COG1086

## References
  Schoenhofen IC et al. Functional characterization of dehydratase/aminotransferase pairs from Helicobacter and Campylobacter: enzymes distinguishing the pseudaminic acid and bacillosamine biosynthetic pathways. J Biol Chem 281:723-32 (2006) doi:10.1074/jbc.M511021200
